Reaction: H2O + Maltose <-> 2 alpha-D-Glucose (SABIO-RK)

Apis mellifera: alpha-glucosidase (EC 3.2.1.20), Q17058. Source: Purification and substrate specificity of honeybee, Apis mellifera L., alpha-glucosidase III (PMID 11515546).
  Maltose + H2O => alpha-D-Glucose; rate law Michaelis-Menten; pH 5.5, 35 °C; Km(Maltose) 0.011 M, Vmax 0.098 g/(s g, concentration(unknown compound) 0.00012 mg/ml, kcat/Km(Maltose) 3360 M^-1 s^-1, kcat 37 s^-1, concentration(Maltose) 0.005 to 0.04 M
Aspergillus nidulans: alpha-glucosidase (EC 3.2.1.20), agdB (Q9C1S7). Source: Novel alpha-glucosidase from Aspergillus nidulans with strong transglycosylation activity (PMID 11872475).
  H2O + Maltose => alpha-D-Glucose; tissue mycelium; rate law Michaelis-Menten; recombinant; pH 5.5, 45 °C; kcat/Km(Maltose) 4.1e+04 M^-1 s^-1, Km(Maltose) 0.00051 M, kcat 21 s^-1
Bacillus sp.: alpha-glucosidase (EC 3.2.1.20).
  Maltose + H2O => alpha-D-Glucose; rate law Michaelis-Menten; recombinant; pH 6, 55 °C; Km(Maltose) 0.0075 ± 0.0026 M, Vmax 0.000245 ± 2.5e-05 katal g^-1, Vmax/Km(Maltose) 0.03267 katal M^-1 g^-1
  Maltose + H2O => alpha-D-Glucose; recombinant; pH 6, 55 °C; Vmax 0.000595 mol s^-1 g^-1, Km(Maltose) 0.0108 M
Bacillus sp.: alpha-glucosidase (EC 3.2.1.20). Source: Altering substrate specificity of Bacillus sp. SAM1606 alpha-Glucosidase by comparative site-specific mutagenesis (PMID 8999834).
  Maltose + H2O => alpha-D-Glucose
  H2O + Maltose => alpha-D-Glucose
  values for mutant Met76Asn/Arg81Ser/Ala116Val/Gly273Pro/Thr342Asn, pH 6.0, 55.0 °C: Km(Maltose) 0.0362 M
  values for wildtype, pH 6.0, 55.0 °C: Km(Maltose) 0.0075 M
  values for mutant Met76Asn, pH 6.0, 55.0 °C: Km(Maltose) 0.0044 M
  values for mutant Arg81Ser, pH 6.0, 55.0 °C: Km(Maltose) 0.0058 M
  values for mutant Ala116Val, pH 6.0, 55.0 °C: Km(Maltose) 0.0139 M
  values for mutant Gly273Pro, pH 6.0, 55.0 °C: Km(Maltose) 0.0115 M
  values for mutant Thr342Asn, pH 6.0, 55.0 °C: Km(Maltose) 0.0024 M
  values for mutant Met76Asn/Arg81Ser/Ala116Val/ Thr342Asn, pH 6.0, 55.0 °C: Km(Maltose) 0.0019 M
Erwinia rhapontici: alpha-glucosidase (EC 3.2.1.20), palH (Q9AI65). Source: Evolution and biochemistry of family 4 glycosidases: implications for assigning enzyme function in sequence annotations (PMID 19625389).
  H2O + Maltose => alpha-D-Glucose; cofactor 1,4-Dithiothreitol, NAD+, Mn2+; rate law Michaelis-Menten; recombinant; pH 7.5, 25 °C; Vmax 1.683e-05 ± 3.333e-07 mol s^-1 g^-1, concentration(Mn2+) 0.001 M, concentration(unknown compound) 0.046 mg/ml, concentration(NAD+) 0.001 M, Km(Maltose) 0.00858 ± 0.00034 M, concentration(1,4-Dithiothreitol) 0.005 M, concentration(Maltose) 0 to 0.02 M, kcat 0.85 s^-1
Mortierella alliacea: alpha-glucosidase (EC 3.2.1.20), agdA (Q876Z7). Source: Purification and characterization of a novel fungal alpha-glucosidase from Mortierella alliacea with high starch-hydrolytic activity (PMID 12506981).
  Maltose + H2O => alpha-D-Glucose; rate law Michaelis-Menten; pH 5, 37 °C; kcat/Km(Maltose) 1.66e+04 M^-1 s^-1, concentration(unknown compound) 0.0082 mg/ml, kcat 58.6 s^-1, Vmax 0.1147 g/(s g, Km(Maltose) 0.0035 M
Oryctolagus cuniculus: alpha-glucosidase (EC 3.2.1.20).
  Maltose + H2O => alpha-D-Glucose; pH 7, 37 °C; Km(Maltose) 0.00067 ± 3e-05 M, Vmax/Km(Maltose) 0.01567 s^-1, Vmax 1.05e-05 ± 1.167e-06 M s^-1
  H2O + Maltose => alpha-D-Glucose; rate law Competitive inhibition; pH 7, 37 °C; Ki(Tromethamine) 0.0068 ± 0.0005 M
Paecilomyces lilacinus: alpha-glucosidase (EC 3.2.1.20).
  H2O + Maltose => alpha-D-Glucose; rate law Michaelis-Menten; pH 5.5, 50 °C; Km(Maltose) 0.00016 M, concentration(Maltose) 0 to 0.02 M, Vmax 0.000855 M s^-1
Pyrococcus furiosus: alpha-glucosidase (EC 3.2.1.20). Source: Purification and characterization of an alpha-glucosidase from a hyperthermophilic archaebacterium, Pyrococcus furiosus, exhibiting a temperature optimum of 105 to 115 degrees C (PMID 2163383).
  Maltose + H2O => alpha-D-Glucose; rate law Michaelis-Menten; pH 5.5, 108 °C; Km(Maltose) 0.0052 M, Vmax 0.02933 mol s^-1 g^-1
Rattus norvegicus: alpha-glucosidase (EC 3.2.1.20), Si (P23739). Source: Enzymatic formation of a nonreducing L-ascorbic acid alpha-glucoside: purification and properties of alpha-glucosidases catalyzing site-specific transglucosylation from rat small intestine (PMID 2141837).
  H2O + Maltose => alpha-D-Glucose; tissue small intestine; rate law Michaelis-Menten; pH 6, 37 °C; concentration(Maltose) 0 to 0.0252 M, Km(Maltose) 0.00213 M, Vmax 0.0003933 katal g^-1
Rattus norvegicus: alpha-glucosidase (EC 3.2.1.20), Gaa (Q6P7A9). Source: Enzymatic formation of a nonreducing L-ascorbic acid alpha-glucoside: purification and properties of alpha-glucosidases catalyzing site-specific transglucosylation from rat small intestine (PMID 2141837).
  H2O + Maltose => alpha-D-Glucose; tissue small intestine; rate law Michaelis-Menten; pH 6, 37 °C; Vmax 0.00101 katal g^-1, Km(Maltose) 0.00115 M, concentration(Maltose) 0 to 0.0252 M
Solanum tuberosum: alpha-glucosidase (EC 3.2.1.20), mal2 (Q9LEC9). Source: Copy-DNA cloning and characterisation of a potato alpha-glucosidase: expression in Escherichia coli and effects of down-regulation in transgenic potato (PMID 11469591).
  Maltose + H2O => alpha-D-Glucose; tissue stolon; recombinant; pH 6.8, 30 °C; concentration(unknown compound) 0.015 mg/ml, Km(Maltose) 0.0345 M, kcat 35.9 s^-1, concentration(Maltose) 0.001 to 0.1 M
Sulfolobus solfataricus: alpha-D-xyloside xylohydrolase (EC 3.2.1.177), xylS (Q9P999). Source: Identification and molecular characterization of the first alpha -xylosidase from an archaeon (PMID 10801892).
  H2O + Maltose => alpha-D-Glucose; recombinant; pH 5.5, 65 °C; concentration(unknown compound) 0.005 to 0.01 mg/ml, Km(Maltose) 0.017 ± 0.0032 M, kcat 1.51 ± 0.07 s^-1, concentration(Maltose) 0.002 to 0.3 M, kcat/Km(Maltose) 90 M^-1 s^-1
Suncus murinus: oligo-1,6-glucosidase (EC 3.2.1.10), SI (O62653). Source: Comparison of sucrase-free isomaltase with sucrase-isomaltase purified from the house musk shrew Suncus murinus (PMID 11341943).
  H2O + Maltose => alpha-D-Glucose; tissue intestinal mucosa; pH 6.5, 37 °C; concentration(Maltose) 0 to 0.05 M, Km(Maltose) 0.0628 M, Vmax 7e-05 mol s^-1 g^-1
Suncus murinus: sucrose alpha-glucosidase (EC 3.2.1.48), SI (O62653). Source: Comparison of sucrase-free isomaltase with sucrase-isomaltase purified from the house musk shrew Suncus murinus (PMID 11341943).
  Maltose + H2O => alpha-D-Glucose; tissue intestinal mucosa; pH 6.5, 37 °C; concentration(Maltose) 0 to 0.05 M, Vmax 0.000265 mol s^-1 g^-1, Km(Maltose) 0.007 M
Thermus thermophilus: alpha-glucosidase (EC 3.2.1.20). Source: Molecular and physiological role of the trehalose-hydrolyzing alpha-glucosidase from Thermus thermophilus HB27 (PMID 18223075).
  H2O + Maltose => alpha-D-Glucose; activated by Ca2+; rate law Michaelis-Menten; recombinant; pH 7, 70 °C; Vmax 0.0001833 ± 1e-05 mol s^-1 g^-1, kcat/Km(Maltose) 170 ± 40 M^-1 s^-1, Km(Maltose) 0.069 ± 0.0077 M, kcat 11 ± 0.9 s^-1, concentration(Ca2+) 0.02 M, concentration(Maltose) 0.005 to 0.25 M
  H2O + Maltose => alpha-D-Glucose; activated by Ca2+
Thermus thermophilus: alpha-glucosidase (EC 3.2.1.20), TT_C0107 (Q72LF2). Source: Molecular and physiological role of the trehalose-hydrolyzing alpha-glucosidase from Thermus thermophilus HB27 (PMID 18223075).
  H2O + Maltose => alpha-D-Glucose; activated by Ca2+; rate law Michaelis-Menten; recombinant; pH 7, 70 °C; concentration(Ca2+) 0.02 M, Km(Maltose) 0.05 ± 0.0033 M, kcat 22 ± 1.8 s^-1, Vmax 0.00035 ± 1.5e-05 mol s^-1 g^-1, concentration(Maltose) 0.005 to 0.25 M, kcat/Km(Maltose) 440 ± 20 M^-1 s^-1
  H2O + Maltose => alpha-D-Glucose; activated by Ca2+